DERA (deoxyribose-phosphate aldolase (putative))
Signalling relations curated in SPIKE. Organism: Homo sapiens.

- Interacts with: PAAF1 (Y2H) [PMID 17145710, 17353931]